a (2R)-2-methoxymalonyl-[acp] (cpd48824) in ModelSEED biochemistry

formula C15H24N2O11PRS, charge -2; SMILES *[NH2+][C@@H](COP(=O)([O-])OCC(C)(C)[C@@H](O)C(=O)NCCC(=O)NCCSC(=O)[C@H](OC)C(=O)[O-])C(*)=O

Synonyms: (2R)-2-methoxymalonyl-[acyl-carrier protein]

MetaCyc Methoxymalonyl-ACP

Formed in:
- S-Adenosyl-L-methionine + Hydroxymalonyl-ACP <=> S-Adenosyl-homocysteine + H+ + a (2R)-2-methoxymalonyl-[acp] (rxn57984)
Consumed in:
- 7 NADPH + 15 H+ + 3 Malonyl-CoA + 3 Methylmalonyl-CoA + 3-amino-5-hydroxybenzoyl-[polyketide synthase] + a (2R)-2-methoxymalonyl-[acp] <=> 4 H2O + 7 NADP + 6 CoA + 7 CO2 + ACP + octaketide-[ansamitomycin PKS] (rxn57365)